Organism: Homo sapiens
Source: DisGeNet, disease

Members (4):
1. MTHFD1, MTHFR, MTR, MTRR

Category: Neural tube defect, folate-sensitive